# Hippo Signaling
Organism: Homo sapiens
SIGNOR pathway: SIGNOR-HPPView

The Hippo pathway controls organ size in diverse species by regulating cell proliferation, apoptosis, and stem cell self renewal. Actin cytoskeleton or cellular tension appears to be the master mediator that integrates and transmits upstream signals to the core Hippo signaling cascade.

Causal relations, from stimulus to outcome:
- CSNK1D (Casein kinase I isoform delta) down-regulates the activity of CDH1 by phosphorylation at Ser844 (GSGSEAAsLSSLNSS).
  Evidence (PMID 17353278): Casein kinase 1 is a novel negative regulator of E-cadherin-based cell-cell contacts CK1 colocalizes with E-cadherin and phosphorylates the cytoplasmic domain of E-cadherin in vitro and in a cell culture system. We show that the major CK1 phosphorylation site of E-cadherin is serine 846
- CSNK1D down-regulates YAP1 by phosphorylation at Ser400 (SRDESTDsGLSMSSY), Ser403 (ESTDSGLsMSSYSVP); target modified by phosphorylation:Ser127.
  Evidence (PMID 24715453; Homo sapiens): LATS1/2-mediated phosphorylation of a conserved serine in this region (Ser311 in human TAZ; Ser397 in human YAP) primes for further phosphorylation by CK1_/_ kinases (Ser314 on human TAZ; Ser400/403 in human YAP)
  Evidence (PMID 23431053; Homo sapiens): Phosphorylation of YAP (S381) and TAZ (S311) by Lats1/2 primes subsequent phosphorylation events by casein kinase 1 (CK1d/e); this sequential phosphorylation results in recruitment of b-transducin repeat-containing proteins (b-TRCP; a subunit of the SCF ubiquitin E3 ligase) and consequently leads to degradation of YAP/TAZ
- CSNK1D down-regulates WWTR1 by phosphorylation at Ser314 (SREQSTDsGLGLGCY).
  Evidence (PMID 24715453; Homo sapiens): LATS1/2-mediated phosphorylation of a conserved serine in this region (Ser311 in human TAZ; Ser397 in human YAP) primes for further phosphorylation by CK1_/_ kinases (Ser314 on human TAZ; Ser400/403 in human YAP)
- CSNK1E (Casein kinase I isoform epsilon) down-regulates the activity of CSNK1E by phosphorylation at Ser323 (RMGQLRGsATRALPP), Ser405 (EVSRIPAsQTSVPFD), Thr407 (SRIPASQtSVPFDHL), Thr337 (PGPPTGAtANRLRSA), Thr325 (GQLRGSAtRALPPGP), Thr334 (ALPPGPPtGATANRL), Ser408 (RIPASQTsVPFDHLG), Ser368 (NTSPRAIsRVDRERK).
  Evidence (PMID 10542239; Homo sapiens, HEK-293 cell): Amino acids Ser-323, Thr-325, Thr-334, Thr-337, Ser-368, Ser-405, Thr-407, and Ser-408 in the carboxyl-terminal tail of CKIepsilon were identified as probable in vivo autophosphorylation sites. A recombinant CKIepsilon protein with serine and threonine to alanine mutations eliminating these autophosphorylation sites was 8-fold more active than wild-type CKIepsilon using IkappaBalpha as a substrate. T
- CSNK1E down-regulates WWTR1 by phosphorylation at Ser314 (SREQSTDsGLGLGCY).
  Evidence (PMID 24715453; Homo sapiens): LATS1/2-mediated phosphorylation of a conserved serine in this region (Ser311 in human TAZ; Ser397 in human YAP) primes for further phosphorylation by CK1_/_ kinases (Ser314 on human TAZ; Ser400/403 in human YAP)
- CSNK1E down-regulates YAP1 by phosphorylation at Ser403 (ESTDSGLsMSSYSVP), Ser400 (SRDESTDsGLSMSSY); target modified by phosphorylation:Ser127.
  Evidence (PMID 24715453; Homo sapiens): LATS1/2-mediated phosphorylation of a conserved serine in this region (Ser311 in human TAZ; Ser397 in human YAP) primes for further phosphorylation by CK1_/_ kinases (Ser314 on human TAZ; Ser400/403 in human YAP)
  Evidence (PMID 23431053; Homo sapiens): Phosphorylation of YAP (S381) and TAZ (S311) by Lats1/2 primes subsequent phosphorylation events by Casein Kinase 1 (CK1d/e); this sequential phosphorylation results in recruitment of b-transducin repeat-containing proteins (b-TRCP; a subunit of the SCF ubiquitin E3 ligase) and consequently leads to degradation of YAP/TAZ
  Evidence (PMID 23431053; Homo sapiens): Phosphorylation of YAP (S381) and TAZ (S311) by Lats1/2 primes subsequent phosphorylation events by casein kinase 1 (CK1d/e); this sequential phosphorylation results in recruitment of b-transducin repeat-containing proteins (b-TRCP; a subunit of the SCF ubiquitin E3 ligase) and consequently leads to degradation of YAP/TAZ
- CSNK1E down-regulates the activity of CDH1 by phosphorylation at Ser844 (GSGSEAAsLSSLNSS).
  Evidence (PMID 17353278): Casein kinase 1 is a novel negative regulator of E-cadherin-based cell-cell contacts CK1 colocalizes with E-cadherin and phosphorylates the cytoplasmic domain of E-cadherin in vitro and in a cell culture system. We show that the major CK1 phosphorylation site of E-cadherin is serine 846
- TJP2 (Tight junction protein 2) down-regulates WWTR1 by binding.
  Evidence (PMID 21808241; Homo sapiens): In addition, yap and taz interact with another tight junction protein zo-2, which was reported to increase nuclear localization of yap and tight-junction localization of taz.
- TJP2 down-regulates YAP1 by binding.
  Evidence (PMID 23829894; Homo sapiens): The Crumbs complex component AMOT co-localizes with MST1_ 2, LATS1_ 2 and YAP in a complex at the tight junction to control cell growth. Zona occludens-2 (ZO-2) in the tight junction, and a-catenin, b-catenin, or PTPN14 in the adherence junction, also bind to YAP_TAZ.
- AMOT/MPP5/INADL/LIN7C (complex: MPP5, PATJ, LIN7C) down-regulates YAP1 by binding.
  Evidence (PMID 21145499; Mus musculus): Because we found that multiple domains of taz/yap interacted with multiple components of the crumbs complex, which include pals1, lin7c, patj, and the crumbs regulator amot, we propose that this multifactoral interaction serves to ensure that assembly of the hippo pathway and efficient phosphorylation of taz/yap is coupled only by the assembly of the crumbs complex, rather than by any single component.
- AMOT/MPP5/INADL/LIN7C (complex) down-regulates WWTR1 by binding.
  Evidence (PMID 21145499; Mus musculus): Because we found that multiple domains of taz/yap interacted with multiple components of the crumbs complex, which include pals1, lin7c, patj, and the crumbs regulator amot, we propose that this multifactoral interaction serves to ensure that assembly of the hippo pathway and efficient phosphorylation of taz/yap is coupled only by the assembly of the crumbs complex, rather than by any single component.
- SCF-betaTRCP (complex: SKP1, CUL1, BTRC) destabilizes CDH1 by ubiquitination; target modified by phosphorylation:Ser146.
  Evidence (PMID 23972993; For phosphorylated residues see Figure 7): Priming phosphorylation of Cdh1 by the Cdk2/cyclin A kinase complex allows Plk1 to bind to Cdh1 and phosphorylate Cdh1 at Ser138 and Ser146. Phosphorylation of Cdh1 at Ser138 and Ser146 then triggers its interaction with, and subsequent ubiquitination by, SCFbeta-TRCP
- SCF-betaTRCP (complex) destabilizes WWTR1 by ubiquitination.
  Evidence (PMID 23431053; Homo sapiens): Phosphorylation of YAP (S381) and TAZ (S311) by Lats1/2 primes subsequent phosphorylation events by casein kinase 1 (CK1d/e); this sequential phosphorylation results in recruitment of b-transducin repeat-containing proteins (b-TRCP; a subunit of the SCF ubiquitin E3 ligase) and consequently leads to degradation of YAP/TAZ
- SCF-betaTRCP (complex) destabilizes YAP1 by ubiquitination.
  Evidence (PMID 23431053; Homo sapiens): This cascade of phosphorylation allows the binding of scfbetatrcp that promotes the ubiquitination and degradation of yap.
- TAOK (protein family: TAOK1, TAOK3, TAOK2) up-regulates STK4 by phosphorylation.
  Evidence (PMID 23431053; Homo sapiens): In addition, the thousand-and-one (tao) amino acids kinase or taok13 has been shown to directly phosphorylate and activate hpo or mst1/2.
- TAOK (protein family) up-regulates STK3 by phosphorylation.
  Evidence (PMID 23431053; Homo sapiens): In addition, the thousand-and-one (tao) amino acids kinase or taok13 has been shown to directly phosphorylate and activate hpo or mst1/2.
- 14-3-3 (protein family: YWHAQ, YWHAB, SFN, YWHAG, YWHAE, YWHAZ, YWHAH) down-regulates RASSF1 by binding.
  Evidence (PMID 21776416; Homo sapiens): Basal inactivation of rassf1a is achieved by rassf1a self association and via 14-3-3 interactions (to isoforms s and e) at serine 175/178/179 of rassf1a.
- 14-3-3 (protein family) down-regulates WWTR1 by binding.
  Evidence (PMID 21084559; Homo sapiens): Phosphorylation of yap ser127 and of the corresponding sites in yki and taz generates a protein-binding motif for the 14-3-3 family proteins, which, upon binding by a 14-3-3 protein, leads to their cytoplasmic retention.
- 14-3-3 (protein family) down-regulates YAP1 by binding.
  Evidence (PMID 12535517; Chlorocebus aethiops, COS cell): One protein that associates with 14-3-3 in an akt-dependent manner is shown here to be the yes-associated protein (yap), which is phosphorylated by akt at serine 127, leading to binding to 14-3-3. Akt promotes yap localization to the cytoplasm, resulting in loss from the nucleus where it functions as a coactivator of transcription factors including p73.
  Evidence (PMID 21084559; Homo sapiens): Phosphorylation of yap ser127 and of the corresponding sites in yki and taz generates a protein-binding motif for the 14-3-3 family proteins, which, upon binding by a 14-3-3 protein, leads to their cytoplasmic retention. One protein that associates with 14-3-3 in an akt-dependent manner is shown here to be the yes-associated protein (yap), which is phosphorylated by akt at serine 127, leading to binding to 14-3-3. Akt promotes yap localization to the cytoplasm, resulting in loss from the nucleus where it functions as a coactivator of transcription factors including p73.
- F-actin_assembly (phenotype) down-regulates LATS1 (indirect).
  Evidence (PMID 23450633; Homo sapiens): Ga12/13 recruitment of rho-gefs causes rhoa activation and f-actin assembly, which promotes lats1/lat2 inactivation by an unknown, but myosin-independent mechanism.
- F-actin_assembly (phenotype) down-regulates LATS2 (indirect).
  Evidence (PMID 23450633; Homo sapiens): Ga12/13 recruitment of rho-gefs causes rhoa activation and f-actin assembly, which promotes lats1/lat2 inactivation by an unknown, but myosin-independent mechanism.
- LATS1 (Serine/threonine-protein kinase LATS1) down-regulates WWTR1 by phosphorylation at Ser89 (AQHVRSHsSPASLQL).
  Evidence (PMID 22658639; Homo sapiens; Together,the YAP/TAZ-TEAD complex promotes proliferative and survival programs.): In response to high cell densities, activated LATS1/2 phosphorylates the WW-domain containing transcriptional co-activators YAP at Ser127 and TAZ at Ser89, promoting 14-3-3 binding and thereby inhibiting their translocation into the nucleus.
  Evidence (PMID 21808241; Homo sapiens; Together,the YAP/TAZ-TEAD complex promotes proliferative and survival programs.): Activated lats1/2 in turn phosphorylate and inhibit yap/taz transcription co-activators.
- LATS1 destabilizes YAP1 by phosphorylation at Ser397 (TYHSRDEsTDSGLSM).
  Evidence (PMID 20048001; Homo sapiens, HEK-293 cell): We show that YAP is phosphorylated by Lats on Ser 381 in one of the HXRXXS motifs, and this phosphorylation provides the priming signal for CK1delta/epsilon to phosphorylate a phosphodegron in YAP. The phosphorylated phosphodegron recruits beta-TRCP, leading to YAP ubiquitination and degradation under conditions of elevated Hippo pathway activity, such as cell contact inhibition
- LATS1 down-regulates YAP1 by phosphorylation at Ser127 (PQHVRAHsSPASLQL).
  Evidence (PMID 22658639; Homo sapiens): In response to high cell densities, activated LATS1/2 phosphorylates the WW-domain containing transcriptional co-activators YAP at Ser127 and TAZ at Ser89, promoting 14-3-3 binding and thereby inhibiting their translocation into the nucleus.
- CDH1 (Cadherin-1) up-regulates CTNNA1 by binding.
  Evidence (PMID 24336504; Homo sapiens): Additionally, the E-cadherin associated protein _-catenin regulates YAP directly by sequestering YAP/14-3-3 complexes in the cytoplasm.
- YAP1 (Transcriptional coactivator YAP1) down-regulates Apoptosis (phenotype) (indirect).
  Evidence (PMID 23075495; Homo sapiens): Yap and taz are two main downstream effectors of the hippo pathway, and they function as transcription co-activators to promote cell proliferation and inhibit apoptosis.
- YAP1 up-regulates Proliferation (phenotype) (indirect).
  Evidence (PMID 23075495; Homo sapiens): Yap and taz are two main downstream effectors of the hippo pathway, and they function as transcription co-activators to promote cell proliferation and inhibit apoptosis.
- YAP1 up-regulates the activity of TEAD (protein family) by binding.
  Evidence (PMID 23431053; Homo sapiens): YAP/TAZ do not contain intrinsic DNA-binding domains but instead bind to the promoters of target genes by interacting with DNA-binding transcription factors. YAP/TAZ mainly bind to the transcription factors TEAD1–4 to regulate genes involved in cell proliferation and cell death
- STK4 (Serine/threonine-protein kinase 4) up-regulates LATS1 by phosphorylation at Thr1079 (EHAFYEFtFRRFFDD), Ser909 (HQRCLAHsLVGTPNY).
  Evidence (PMID 15688006; Homo sapiens): We show that Mst2 and hWW45 interact with each other in human cells and that both Mst2 and Mst1 are able to phosphorylate Lats1 and Lats2, thereby stimulating Lats kinase activity.
- STK4 up-regulates LATS2 by phosphorylation at Thr1041 (EHAFYEFtFRRFFDD), Ser872 (HQRCLAHsLVGTPNY).
  Evidence (PMID 23431053; Homo sapiens): MST1/2 directly phosphorylate Lats1/2 at the hydrophobic motif (Lats1 T1079 and Lats2 T1041), and this phosphorylation is required for Lats1/2 activation
  Evidence (PMID 21808241; Homo sapiens): Activation of mst1/2 leads to phosphorylation and activation of their direct substrates, lats1/2.
- STK4 up-regulates the activity of STK4 by phosphorylation at Ser327 (SEEDEMDsGTMVRAV), Thr183 (DTMAKRNtVIGTPFW), Thr177 (VAGQLTDtMAKRNTV), Thr187 (KRNTVIGtPFWMAPE).
  Evidence (PMID 12223493; Chlorocebus aethiops): Mapping of MST1 kinase sites of phosphorylation. Activation and autophosphorylationwas also highly autophosphorylated at the newly identified Thr(177) and Thr(387) residues
  Evidence (PMID 12223493; Chlorocebus aethiops, COS cell): Mapping of MST1 kinase sites of phosphorylation. Activation and autophosphorylationWe define Thr(183) in subdomain VIII as a primary site of phosphoactivation. Thr(187) is also critical for kinase activity.
- STK4 up-regulates MOB1A by phosphorylation at Thr12 (FSSRSSKtFKPKKNI), Thr35 (LLKHAEAtLGSGNLR).
  Evidence (PMID 21808241; Homo sapiens; MOB1a and MOB1b are near identical to each other with protein sequence homology>90%, and more importantly, both of them are putative tumor suppressors.): Mob1, which forms a complex with lats1/2, is also phosphorylated by mst1/2, resulting in an enhanced lats1/2mob1 interaction.
  Evidence (PMID 23431053; Homo sapiens): Mob1, when phosphorylated by MST1/2, binds to the autoinhibitory motif in Lats1/2, which in turn leads to the phosphorylation of the Lats activation loop (Lats1 S909 and Lats2 S872) and thereby an increase of their kinase activity
- STK4 up-regulates SAV1.
  Evidence (PMID 16930133; in vitro): In vitro phosphorylation experiments indicate that the phosphorylation of Sav by Mst is direct. The stabilizing effect of Mst was much greater on N-terminally truncated hSav mutants, as long as they retained the ability to bind Mst. Mst mutants that lacked the C-terminal coiled-coil domain and were unable to bind to hSav, also failed to stabilize or phosphorylate hSav
- STK4 up-regulates MOB1B by phosphorylation at Thr35 (LLKHAEAtLGSGNLR), Thr12 (FGSRSSKtFKPKKNI).
  Evidence (PMID 23431053; Homo sapiens): Mob1, when phosphorylated by MST1/2, binds to the autoinhibitory motif in Lats1/2, which in turn leads to the phosphorylation of the Lats activation loop (Lats1 S909 and Lats2 S872) and thereby an increase of their kinase activity
  Evidence (PMID 21808241; Homo sapiens; MOB1a and MOB1b are near identical to each other with protein sequence homology>90%, and more importantly, both of them are putative tumor suppressors.): Mob1, which forms a complex with lats1/2, is also phosphorylated by mst1/2, resulting in an enhanced lats1/2mob1 interaction.
- STK3 (Serine/threonine-protein kinase 3) up-regulates LATS2 by phosphorylation at Ser872 (HQRCLAHsLVGTPNY), Thr1041 (EHAFYEFtFRRFFDD).
  Evidence (PMID 21808241; Homo sapiens): Activation of mst1/2 leads to phosphorylation and activation of their direct substrates, lats1/2.
  Evidence (PMID 23431053; Homo sapiens): MST1/2 directly phosphorylate Lats1/2 at the hydrophobic motif (Lats1 T1079 and Lats2 T1041), and this phosphorylation is required for Lats1/2 activation
- STK3 up-regulates LATS1 by phosphorylation at Ser909 (HQRCLAHsLVGTPNY), Thr1079 (EHAFYEFtFRRFFDD).
  Evidence (PMID 15688006; Homo sapiens, HEK-293 cell; Two of these, S909 and T1079, were required for Lats1 activation.): Since the N-terminal half of Lats1 (residues 1–588) was dispensable for the activation of Lats1 by Mst2, mass spectrometry was used to identify phosphorylation sites within the C-terminal domain of Lats1.
- STK3 up-regulates STK3 by phosphorylation at Thr180 (DTMAKRNtVIGTPFW).
  Evidence (PMID 20231902; Homo sapiens, breast cancer cell): Consistent with previous studies, sts alone induces mst2 cleavage and autophosphorylation of thr180, an indicator of mst2 activation, as well as apoptosis.
- STK3 up-regulates MOB1A by phosphorylation at Thr35 (LLKHAEAtLGSGNLR), Thr12 (FSSRSSKtFKPKKNI), Thr74 (QINMLYGtITEFCTE).
  Evidence (PMID 21808241; Homo sapiens; The regulation of MOB1 and LATS1/2 by MST1/2 may be organ and disease-specific.): Mob1, which forms a complex with lats1/2, is also phosphorylated by mst1/2, resulting in an enhanced lats1/2 mob1 interaction.
  Evidence (PMID 23431053; Homo sapiens): Mob1, when phosphorylated by MST1/2, binds to the autoinhibitory motif in Lats1/2, which in turn leads to the phosphorylation of the Lats activation loop (Lats1 S909 and Lats2 S872) and thereby an increase of their kinase activity
  Evidence (PMID 18362890; Homo sapiens, HEK-293 cell): These findings indicate that the phosphorylation of mob1 at thr74 by mst2 is essential to make a complex of mob1, mst2 and ndr1, and to fully activate ndr1
- STK3 up-regulates SAV1 by phosphorylation.
  Evidence (PMID 16930133; in vitro, HEK-293 cell): In vitro phosphorylation experiments indicate that the phosphorylation of Sav by Mst is direct. The stabilizing effect of Mst was much greater on N-terminally truncated hSav mutants, as long as they retained the ability to bind Mst. Mst mutants that lacked the C-terminal coiled-coil domain and were unable to bind to hSav, also failed to stabilize or phosphorylate hSav
- STK3 up-regulates MOB1B by phosphorylation at Thr12 (FGSRSSKtFKPKKNI), Thr35 (LLKHAEAtLGSGNLR).
  Evidence (PMID 23431053; Homo sapiens): Mob1, when phosphorylated by MST1/2, binds to the autoinhibitory motif in Lats1/2, which in turn leads to the phosphorylation of the Lats activation loop (Lats1 S909 and Lats2 S872) and thereby an increase of their kinase activity
  Evidence (PMID 21808241; Homo sapiens; The regulation of MOB1 and LATS1/2 by MST1/2 may be organ and disease-specific.): Mob1, which forms a complex with lats1/2, is also phosphorylated by mst1/2, resulting in an enhanced lats1/2 mob1 interaction.
- WWTR1 (WW domain-containing transcription regulator protein 1) up-regulates the activity of TEAD (protein family) by binding.
  Evidence (PMID 23431053; Homo sapiens): YAP/TAZ do not contain intrinsic DNA-binding domains but instead bind to the promoters of target genes by interacting with DNA-binding transcription factors. YAP/TAZ mainly bind to the transcription factors TEAD1–4 to regulate genes involved in cell proliferation and cell death
- WWTR1 up-regulates Proliferation (phenotype) (indirect).
  Evidence (PMID 23075495; Homo sapiens): Yap and taz are two main downstream effectors of the hippo pathway, and they function as transcription co-activators to promote cell proliferation and inhibit apoptosis.
- WWTR1 down-regulates Apoptosis (phenotype) (indirect).
  Evidence (PMID 23075495; Homo sapiens): Yap and taz are two main downstream effectors of the hippo pathway, and they function as transcription co-activators to promote cell proliferation and inhibit apoptosis.
- LATS2 (Serine/threonine-protein kinase LATS2) down-regulates YAP1 by phosphorylation at Ser127 (PQHVRAHsSPASLQL).
  Evidence (PMID 22658639; Homo sapiens; Uninhibited YAP/TAZ localize to the nucleus where they serve as coactivators for the TEA-domain family member (TEAD) of DNA-binding transcription factors.): In response to high cell densities, activated LATS1/2 phosphorylates the WW-domain containing transcriptional co-activators YAP at Ser127 and TAZ at Ser89, promoting 14-3-3 binding and thereby inhibiting their translocation into the nucleus.
  Evidence (PMID 22863277; Homo sapiens): Lats1/2 inhibit yap by direct phosphorylation at s127, which results in yap binding to 14-3-3 and cytoplasmic sequestration
- LATS2 down-regulates WWTR1 by phosphorylation at Ser89 (AQHVRSHsSPASLQL).
  Evidence (PMID 21808241; Homo sapiens; Together the YAP/TAZ-TEAD complex promotes proliferative and survival programs.): Activated lats1/2 in turn phosphorylate and inhibit yap/taz transcription co-activators
  Evidence (PMID 22658639; Homo sapiens; Together the YAP/TAZ-TEAD complex promotes proliferative and survival programs.): In response to high cell densities, activated LATS1/2 phosphorylates the WW-domain containing transcriptional co-activators YAP at Ser127 and TAZ at Ser89, promoting 14-3-3 binding and thereby inhibiting their translocation into the nucleus.
- LATS2 destabilizes YAP1 by phosphorylation at Ser397 (TYHSRDEsTDSGLSM).
  Evidence (PMID 20048001; Homo sapiens, HEK-293 cell): We show that YAP is phosphorylated by Lats on Ser 381 in one of the HXRXXS motifs, and this phosphorylation provides the priming signal for CK1delta/epsilon to phosphorylate a phosphodegron in YAP. The phosphorylated phosphodegron recruits beta-TRCP, leading to YAP ubiquitination and degradation under conditions of elevated Hippo pathway activity, such as cell contact inhibition
- RASSF1 (Ras association domain-containing protein 1) up-regulates the activity of STK3 by binding.
  Evidence (PMID 22195963; Homo sapiens): Mutant K-Ras promotes MST2 activation in two ways (i.e., by direct disruption of the inhibitory Raf-1-MST2 complex (Matallanas et al., 2008) and by forming an activating K-Ras-RASSF1A–MST2 complex, as reported here.
- RASSF1 up-regulates STK4 by binding.
  Evidence (PMID 22683405; Homo sapiens; Mst1/2 are pro-apoptotic kinases that are activated by caspase cleavage): Rassf1a and mst1 co-exist as a complex localizing at microtubules throughout the cell cycle, of which the rassf1a mst1 interaction is stimulatory to the mst1 kinase activity.
  Evidence (PMID 21808241; Homo sapiens; Mst1/2 are pro-apoptotic kinases that are activated by caspase cleavage): Mst1/2 is also activated by binding to Ras association domain family (RASSF) proteins, possibly owing to alteration of Mst1/2 subcellular localization.
- RASSF1 up-regulates STK3 by binding.
  Evidence (PMID 21808241; Homo sapiens; Mst1/2 are pro-apoptotic kinases that are activated by caspase cleavage): Mst1/2 is also activated by binding to Ras association domain family (RASSF) proteins, possibly owing to alteration of Mst1/2 subcellular localization.
- CTNNA1 (Catenin alpha-1) down-regulates YAP1 by binding.
  Evidence (PMID 23431053; Homo sapiens): The trimeric complex of alfa-catenin, 14-3-3, and yap sequesters yap at ajs and prevents yap dephosphorylation/activation.
- MOB1B (MOB kinase activator 1B) up-regulates LATS1 by binding.
  Evidence (PMID 21084559; Homo sapiens; Lats1 and Lats2 are nuclear Dbf2-related (NDR) family protein kinases.): Lats1/2 are activated by association with the highly homologous scaffold proteins mps one binder kinase activator-like 1a (mobkl1a) and 1b (mobkl1b), which are collectively referred to as mob1.
- MOB1B up-regulates LATS2 by binding.
  Evidence (PMID 21084559; Homo sapiens; Lats1 and Lats2 are nuclear Dbf2-related (NDR) family protein kinases.): Lats1/2 are activated by association with the highly homologous scaffold proteins mps one binder kinase activator-like 1a (mobkl1a) and 1b (mobkl1b), which are collectively referred to as mob1.
- SAV1 (Protein salvador homolog 1) up-regulates STK3 by binding.
  Evidence (PMID 21084559; Homo sapiens; Sav1 interacts with Mst1/2 through the SARAH domains present in both Sav1 and Mst1/2.): Mst is activated by binding of salvador (sav1, sav in drosophila), which is, in turn, also phosphorylated by mst.
- SAV1 stabilizes STK4 by binding.
  Evidence (PMID 16930133; Homo sapiens; Hippo pathway): Association of mammalian sterile twenty kinases, Mst1 and Mst2, with hSalvador via C-terminal coiled-coil domains, leads to its stabilization and phosphorylation.
- SAV1 stabilizes STK3 by binding.
  Evidence (PMID 16930133; Homo sapiens, T-REx 293 cell; Hippo pathway): Association of mammalian sterile twenty kinases, Mst1 and Mst2, with hSalvador via C-terminal coiled-coil domains, leads to its stabilization and phosphorylation.
- SAV1 up-regulates STK4 by binding.
  Evidence (PMID 21084559; Homo sapiens; Sav1 interacts with Mst1/2 through the SARAH domains present in both Sav1 and Mst1/2.): Mst is activated by binding of salvador (sav1, sav in drosophila), which is, in turn, also phosphorylated by mst.
- MOB1A (MOB kinase activator 1A) up-regulates LATS1 by binding.
  Evidence (PMID 21084559; Homo sapiens; Lats1 and Lats2 are nuclear Dbf2-related (NDR) family protein kinases.): Lats1/2 are activated by association with the highly homologous scaffold proteins mps one binder kinase activator-like 1a (mobkl1a) and 1b (mobkl1b), which are collectively referred to as mob1
- MOB1A up-regulates LATS2 by binding.
  Evidence (PMID 21084559; Homo sapiens; Lats1 and Lats2 are nuclear Dbf2-related (NDR) family protein kinases.): Lats1/2 are activated by association with the highly homologous scaffold proteins mps one binder kinase activator-like 1a (mobkl1a) and 1b (mobkl1b), which are collectively referred to as mob1

Genes: BTRC, CDH1, CSNK1D, CSNK1E, CTNNA1, CUL1, LATS1, LATS2, LIN7C, MOB1A, MOB1B, PALS1, PATJ, RASSF1, SAV1, SFN, SKP1, STK3, STK4, TAOK1, TAOK2, TAOK3, TEAD1, TEAD2, TEAD3, TEAD4, TJP2, WWTR1, YAP1, YWHAB, YWHAE, YWHAG, YWHAH, YWHAQ, YWHAZ